Prepl (MGI:MGI:2441932)
Organism: Mus musculus
Type: Gene Ontology causal activity model

Other statements:
- Prepl (located in Golgi apparatus (part of neuron)) [PMID 23485813]
- Prepl (located in cytoskeleton (part of neuron)) [PMID 23485813]